coproporphyrinogen-III:oxygen oxidoreductase (coproporphyrin-forming)
KEGG reaction R04178

Equation
Coproporphyrinogen III + 3 Oxygen <=> Coproporphyrin III + 3 Hydrogen peroxide

Compounds
  Oxygen (C00007, O2)
  Hydrogen peroxide (C00027, H2O2)
  Coproporphyrinogen III (C03263, C36H44N4O8)
  Coproporphyrin III (C05770, C36H38N4O8)

Substrate-product pairs
  Coproporphyrinogen III / Coproporphyrin III (RC00885)

Pathways
  Porphyrin metabolism (map00860)
  Metabolic pathways (map01100)
  Biosynthesis of secondary metabolites (map01110)
  Biosynthesis of cofactors (map01240)

Modules
  Heme biosynthesis, bacteria, glutamyl-tRNA => coproporphyrin III => heme (M00926)

Enzymes
  coproporphyrinogen III oxidase (coproporphyrin-forming) (EC 1.3.3.15)

Orthologs
  protoporphyrinogen/coproporphyrinogen III oxidase (PPOX, hemY, K00231): human PPOX; budding yeast HEM14; Arabidopsis PPOX, HEMG2

Comment
  multi-step reaction

Cross-references
  RHEA: 43439
